Organism: Burkholderia mallei (strain NCTC 10229)

Sub-pathway: protoheme from protoporphyrin-IX
Step 1 of 1: Ferrochelatase, gene hemH (BMA10229_A1104), UniProt A2S570, EC 4.98.1.1
  heme b + 2 H(+) = protoporphyrin IX + Fe(2+) [RHEA:22584]
  Location: Cytoplasm
  Evidence for the pathway: by sequence model

Pathway: protoheme biosynthesis (porphyrin-containing compound metabolism) in Burkholderia mallei (strain NCTC 10229).
